Target: PRKG2
Organism: Homo sapiens
Identifier: Q13237
Protein name: cGMP-dependent protein kinase 2

Regulation collected from pathway and interaction resources:
- PRKG2 (cGMP-dependent protein kinase 2) acts on PRKG2 [HINT, Kinexus, iPTMnet; PMID 26769964, 12764134]
- Phosphorylation at Ser92 by PRKG2 [KEA; PMID 12764134]
- Phosphorylation at Thr109 by PRKG2 [KEA; PMID 12764134]
- Phosphorylation at Ser110 by PRKG2 [KEA; PMID 12764134]
- Phosphorylation at Ser114 by PRKG2 [KEA; PMID 12764134]
- Phosphorylation at Ser117 by PRKG2 [KEA; PMID 12764134]
- Phosphorylation at Ser126 by PRKG2 [KEA; PMID 12764134]
- Phosphorylation at Ser445 by PRKG2 [KEA; PMID 12764134]

Intercellular roles and location: intracellular, plasma membrane, receptor